EC 1.14.14.161: nepetalactol monooxygenase

Other names: CYP76A26; iridoid oxidase
Class: Oxidoreductases (EC 1.-.-.-) > Acting on paired donors, with incorporation or reduction of molecular oxygen. The oxygen incorporated need not be derived from O2 (EC 1.14.-.-) > With reduced flavin or flavoprotein as one donor, and incorporation of one atom of oxygen (EC 1.14.14.-)
Reaction catalysed:
- (+)-cis-trans-nepetalactol + 3 reduced [NADPH--hemoprotein reductase] + 3 O2 = 7-deoxyloganetate + 3 oxidized [NADPH--hemoprotein reductase] + 4 H2O + 4 H(+)
Rhea reactions: (+)-cis-trans-nepetalactol + 3 reduced [NADPH--hemoprotein reductase] + 3 O2 = 7-deoxyloganetate + 3 oxidized [NADPH--hemoprotein reductase] + 4 H2O + 4 H(+) (RHEA:57560)
Comments:
- The enzyme, characterized from the plant Catharanthus roseus, is a cytochrome P450 (heme thiolate) protein.
- It catalyzes three successive reactions in the pathway leading to biosynthesis of monoterpenoid indole alkaloids.
Pathways recorded on its proteins:
- Alkaloid biosynthesis (1)

Swiss-Prot proteins (1 in 1 organisms):
- Catharanthus roseus (Madagascar periwinkle) (Vinca rosea): IO (W8JIS5)
